Reaction catalysed:
- a secondary alcohol + oxidized coenzyme F420-(gamma-L-Glu)(n) + H(+) = a ketone + reduced coenzyme F420-(gamma-L-Glu)(n)
Rhea reactions: a secondary alcohol + oxidized coenzyme F420-(gamma-L-Glu)(n) + H(+) = a ketone + reduced coenzyme F420-(gamma-L-Glu)(n) (RHEA:39667)

Swiss-Prot proteins (1 in 1 organisms):
- Methanoculleus thermophilus (Methanogenium thermophilicum): adf (O93734)

This is EC 1.1.98.5, secondary-alcohol dehydrogenase (coenzyme-F420).
Other names: F420-dependent alcohol dehydrogenase; F420-dependent secondary alcohol dehydrogenase
Class: Oxidoreductases (EC 1.-.-.-) > Acting on the CH-OH group of donors (EC 1.1.-.-) > With other, known, acceptors (EC 1.1.98.-)
Comments:
- The enzyme isolated from the methanogenic archaea Methanogenium liminatans catalyzes the reversible oxidation of various secondary and cyclic alcohols to the corresponding ketones.
